Organism: Mus musculus

Receptors in cell-cell communication lists:
- Itga1+Itgb1: listed by LIANA mouse consensus
- Itga10+Itgb1: listed by LIANA mouse consensus
- Itga11+Itgb1: listed by LIANA mouse consensus
- Itga2+Itgb1: listed by LIANA mouse consensus

Ligand: Col12a1
Protein name: Collagen alpha-1(XII) chain